Peptidoglycan biosynthesis in Bifidobacterium longum (strain DJO10A)

Class: Cell wall biogenesis

Member: D-alanine--D-alanine ligase, gene ddl (BLD_1112), UniProt B3DTT9, EC 6.3.2.4
  2 D-alanine + ATP = D-alanyl-D-alanine + ADP + phosphate + H(+) [RHEA:11224]
  Cofactors: Mg(2+), Mn(2+)
  Location: Cytoplasm
  Evidence for the pathway: by sequence model
Member: Phospho-N-acetylmuramoyl-pentapeptide-transferase, gene mraY (BLD_0178), UniProt B3DQM8, EC 2.7.8.13
  UDP-N-acetyl-alpha-D-muramoyl-L-alanyl-gamma-D-glutamyl-meso-2,6-diaminopimeloyl-D-alanyl-D-alanine + di-trans,octa-cis-undecaprenyl phosphate = di-trans,octa-cis-undecaprenyl diphospho-N-acetyl-alpha-D-muramoyl-L-alanyl-D-glutamyl-meso-2,6-diaminopimeloyl-D-alanyl-D-alanine + UMP [RHEA:28386]
  Cofactors: Mg(2+)
  Location: Cell membrane; Multi-pass membrane protein
  Evidence for the pathway: by sequence model
Member: UDP-N-acetylmuramate--L-alanine ligase, gene murC (BLD_0182), UniProt B3DQN2, EC 6.3.2.8
  UDP-N-acetyl-alpha-D-muramate + L-alanine + ATP = UDP-N-acetyl-alpha-D-muramoyl-L-alanine + ADP + phosphate + H(+) [RHEA:23372]
  Location: Cytoplasm
  Evidence for the pathway: by sequence model
Member: UDP-N-acetylmuramoylalanine--D-glutamate ligase, gene murD (BLD_0179), UniProt B3DQM9, EC 6.3.2.9
  UDP-N-acetyl-alpha-D-muramoyl-L-alanine + D-glutamate + ATP = UDP-N-acetyl-alpha-D-muramoyl-L-alanyl-D-glutamate + ADP + phosphate + H(+) [RHEA:16429]
  Location: Cytoplasm
  Function: Cell wall formation. Catalyzes the addition of glutamate to the nucleotide precursor UDP-N-acetylmuramoyl-L-alanine (UMA).
  Evidence for the pathway: by sequence model
Member: UDP-N-acetylglucosamine--N-acetylmuramyl-(pentapeptide) pyrophosphoryl-undecaprenol N-acetylglucosamine transferase, gene murG (BLD_0181), UniProt B3DQN1, EC 2.4.1.227
  di-trans,octa-cis-undecaprenyl diphospho-N-acetyl-alpha-D-muramoyl-L-alanyl-D-glutamyl-meso-2,6-diaminopimeloyl-D-alanyl-D-alanine + UDP-N-acetyl-alpha-D-glucosamine = di-trans,octa-cis-undecaprenyl diphospho-[N-acetyl-alpha-D-glucosaminyl-(1->4)]-N-acetyl-alpha-D-muramoyl-L-alanyl-D-glutamyl-meso-2,6-diaminopimeloyl-D-alanyl-D-alanine + UDP + H(+) [RHEA:31227]
  Location: Cell membrane; Peripheral membrane protein; Cytoplasmic side
  Evidence for the pathway: by sequence model
Member: Glutamate racemase, gene murI (BLD_0104), UniProt B3DQ51, EC 5.1.1.3
  L-glutamate = D-glutamate [RHEA:12813]
  Function: Provides the (R)-glutamate required for cell wall biosynthesis.
  Evidence for the pathway: by sequence model
